Pathway: CTP biosynthesis via de novo pathway
Organism: Treponema denticola (strain ATCC 35405 / DSM 14222 / CIP 103919 / JCM 8153 / KCTC 15104)

Class: Pyrimidine metabolism

Sub-pathway: CTP from UDP
Step 2 of 2: CTP synthase, gene pyrG (TDE_2692), UniProt Q73J84, EC 6.3.4.2
  UTP + L-glutamine + ATP + H2O = CTP + L-glutamate + ADP + phosphate + 2 H(+) [RHEA:26426]
  L-glutamine + H2O = L-glutamate + NH4(+) [RHEA:15889]
  UTP + NH4(+) + ATP = CTP + ADP + phosphate + 2 H(+) [RHEA:16597]
  Regulation: Allosterically activated by GTP, when glutamine is the substrate; GTP has no effect on the reaction when ammonia is the substrate. The allosteric effector GTP functions by stabilizing the protein conformation that binds the tetrahedral intermediate(s) formed during glutamine hydrolysis. Inhibited by the product CTP, via allosteric rather than competitive inhibition.
  Function: Catalyzes the ATP-dependent amination of UTP to CTP with either L-glutamine or ammonia as the source of nitrogen. Regulates intracellular CTP levels through interactions with the four ribonucleotide triphosphates.
  Evidence for the pathway: by sequence model
